Class: catalytic receptor

Members:
1. Eythropoietin receptor: EPOR (erythropoietin receptor)
2. Granulocyte colony-stimulating factor receptor: CSF3R (colony stimulating factor 3 receptor)
3. Growth hormone receptor: GHR (growth hormone receptor)
4. Prolactin receptor: PRLR (prolactin receptor)
5. Thrombopoietin receptor: MPL (MPL proto-oncogene, thrombopoietin receptor)

Target family: Prolactin receptor family